RHEA:15133: glutamate dehydrogenase

Enzyme classification: EC 1.4.1.2, glutamate dehydrogenase; EC 1.4.1.3, glutamate dehydrogenase [NAD(P)(+)]
Equation: L-glutamate + NAD(+) + H2O = 2-oxoglutarate + NH4(+) + NADH + H(+)
Left side:
- L-glutamate [L-glutamate(1−)]: CHEBI:29985; formula C5H8NO4, charge -1; SMILES [NH3+][C@@H](CCC(=O)[O-])C(=O)[O-]
- NAD(+) [NAD(1−)]: CHEBI:57540; formula C21H26N7O14P2, charge -1; SMILES NC(=O)c1ccc[n+]([C@@H]2O[C@H](COP(=O)([O-])OP(=O)([O-])OC[C@H]3O[C@@H](n4cnc5c(N)ncnc54)[C@H](O)[C@@H]3O)[C@@H](O)[C@H]2O)c1
- H2O [water]: CHEBI:15377; formula H2O, charge 0; SMILES O
Right side:
- 2-oxoglutarate [2-oxoglutarate(2−)]: CHEBI:16810; formula C5H4O5, charge -2; SMILES O=C([O-])CCC(=O)C(=O)[O-]
- NH4(+) [ammonium]: CHEBI:28938; formula H4N, charge 1; SMILES [NH4+]
- NADH [NADH(2−)]: CHEBI:57945; formula C21H27N7O14P2, charge -2; SMILES NC(=O)C1=CN([C@@H]2O[C@H](COP(=O)([O-])OP(=O)([O-])OC[C@H]3O[C@@H](n4cnc5c(N)ncnc54)[C@H](O)[C@@H]3O)[C@@H](O)[C@H]2O)C=CC1
- H(+) [hydron]: CHEBI:15378; formula H, charge 1; SMILES [H+]
Reaction SMILES (left to right): [NH3+][C@@H](CCC(=O)[O-])C(=O)[O-].NC(=O)C1=CC=C[N+]([C@@H]2O[C@H](COP(=O)([O-])OP(=O)([O-])OC[C@H]3O[C@@H](N4C=NC5=C4N=CN=C5N)[C@H](O)[C@@H]3O)[C@@H](O)[C@H]2O)=C1.[H]O[H]>>O=C([O-])CCC(=O)C(=O)[O-].[H][N+]([H])([H])[H].NC(=O)C1=CN([C@@H]2O[C@H](COP(=O)([O-])OP(=O)([O-])OC[C@H]3O[C@@H](N4C=NC5=C4N=CN=C5N)[C@H](O)[C@@H]3O)[C@@H](O)[C@H]2O)C=CC1.[H+]
Status: approved, chemically balanced.
Gene Ontology function: GO:0004352 L-glutamate dehydrogenase (NAD+) activity
Cross-references: MetaCyc GLUTAMATE-DEHYDROGENASE-NADP%2b-RXN; MetaCyc GLUTAMATE-DEHYDROGENASE-RXN; KEGG R00243
Comment: RHEA:15133 part of RHEA:13753 Published in: Itoh, N., Yachi, C. and Kudome, T. Determining a novel NAD+-dependent amine dehydrogenase with a broad substrate range from Streptomyces virginiae IFO 12827: purification and characterization. Journal of Molecular Catalysis B: Enzymatic 10 (2000) 281–290. DOI:10.1016/S1381-1177(00)00111-9
Specific form of: an L-alpha-amino acid + NAD(+) + H2O = a 2-oxocarboxylate + NH4(+) + NADH + H(+) (RHEA:10396)

Enzymes curated in Swiss-Prot (70 proteins, 61 organisms):
- Bacillus subtilis (strain 168): rocG, Catabolic NAD-specific glutamate dehydrogenase RocG (P39633; physiological direction left-to-right; experimental; PMID:16244435, PMID:9829940, PMID:20630473); gudB, Cryptic catabolic NAD-specific glutamate dehydrogenase GudB (P50735)
- Bos taurus (Bovine): GLUD1, Glutamate dehydrogenase 1, mitochondrial (P00366; experimental; PMID:14659072, PMID:4365183)
- Dictyostelium discoideum (Social amoeba): gluD, Glutamate dehydrogenase, mitochondrial (Q54KB7; by sequence model); glud2, Glutamate dehydrogenase 2 (Q54VI3; experimental; PMID:1952936, PMID:33476647)
- Halobacterium salinarum (Halobacterium halobium): gdhX, NAD-specific glutamate dehydrogenase A (P29051; experimental; PMID:12052548, PMID:22527040)
- Halomonas elongata (strain ATCC 33173 / DSM 2581 / NBRC 15536 / NCIMB 2198 / 1H9): gdh, NAD-specific glutamate dehydrogenase (E1V4J5; experimental; PMID:28081159)
- Homo sapiens (Human): GLUD1, Glutamate dehydrogenase 1, mitochondrial (P00367; experimental; PMID:11254391, PMID:11903050, PMID:16023112, PMID:16959573); GLUD2, Glutamate dehydrogenase 2, mitochondrial (P49448; curator inference; PMID:16023112)
- Mus musculus (Mouse): Glud1, Glutamate dehydrogenase 1, mitochondrial (P26443; experimental; PMID:20670938)
- Mycolicibacterium smegmatis (strain ATCC 700084 / mc(2)155) (Mycobacterium smegmatis): gdh, NAD-specific glutamate dehydrogenase (A0R1C2; experimental; PMID:19019160)
- Peptoniphilus asaccharolyticus (Peptostreptococcus asaccharolyticus): NAD-specific glutamate dehydrogenase (P28997; experimental; PMID:17850332)
- Pseudomonas aeruginosa (strain ATCC 15692 / DSM 22644 / CIP 104116 / JCM 14847 / LMG 12228 / 1C / PRS 101 / PAO1): gdhB, NAD-specific glutamate dehydrogenase (Q9HZE0; experimental; PMID:11133942)
- Pyrobaculum calidifontis (strain DSM 21063 / JCM 11548 / VA1): Pcal_1031, NAD(+)-dependent glutamate dehydrogenase (A3MUY9; experimental; PMID:23508687)
- Streptomyces virginiae (Streptomyces cinnamonensis): ADK75_29445, Amine dehydrogenase (A0A0L8M630; experimental)
- Sus scrofa (Pig): GLUD1, Glutamate dehydrogenase 1, mitochondrial (P42174; experimental; PMID:8240242)
- Xylanibacter ruminicola (Prevotella ruminicola): gdhA, NAD(P)-specific glutamate dehydrogenase (P95544; experimental; PMID:8837439)
- Achlya klebsiana: NAD-specific glutamate dehydrogenase (P41755)
- Aeropyrum pernix (strain ATCC 700893 / DSM 11879 / JCM 9820 / NBRC 100138 / K1): gdhA, Glutamate dehydrogenase (Q9YC65; by sequence model)
- Arabidopsis thaliana (Mouse-ear cress): GDH2, Glutamate dehydrogenase 2 (Q38946; by sequence model); GDH1, Glutamate dehydrogenase 1 (Q43314; by sequence model); GSH3, Probable glutamate dehydrogenase 3 (Q9S7A0; by sequence model)
- Bacteroides fragilis (strain YCH46): gdhB, NAD-specific glutamate dehydrogenase (P94316)
- Bacteroides thetaiotaomicron (strain ATCC 29148 / DSM 2079 / JCM 5827 / CCUG 10774 / NCTC 10582 / VPI-5482 / E50): gdhA, Glutamate dehydrogenase (P94598; by sequence model)
- Chaenocephalus aceratus (Blackfin icefish) (Chaenichthys aceratus): glud1, Glutamate dehydrogenase, mitochondrial (P82264)
- Clostridioides difficile (Peptoclostridium difficile): gluD, NAD-specific glutamate dehydrogenase (P27346)
- Clostridium symbiosum (Bacteroides symbiosus): gdh, NAD-specific glutamate dehydrogenase (P24295)
- Drosophila melanogaster (Fruit fly): Gdh, Glutamate dehydrogenase, mitochondrial (P54385; by sequence model)
- Electrophorus electricus (Electric eel) (Gymnotus electricus): Glutamate dehydrogenase (P28270; by sequence model)
- Gallus gallus (Chicken): GLUD1, Glutamate dehydrogenase 1, mitochondrial (P00368; by similarity)
- Gorilla gorilla gorilla (Western lowland gorilla): GLUD2, Glutamate dehydrogenase 2, mitochondrial (Q64I01; by similarity)
- Hylobates lar (Lar gibbon) (White-handed gibbon): GLUD2, Glutamate dehydrogenase 2, mitochondrial (Q64HZ9; by similarity)
- Mycobacterium tuberculosis (strain ATCC 25618 / H37Rv): gdh, NAD-specific glutamate dehydrogenase (O53203)
- Neurospora crassa (strain ATCC 24698 / 74-OR23-1A / CBS 708.71 / DSM 1257 / FGSC 987): gdh-1, NAD-specific glutamate dehydrogenase (P00365)
- Nicotiana plumbaginifolia (Leadwort-leaved tobacco) (Tex-Mex tobacco): GDHA, Glutamate dehydrogenase A (O04937); GDHB, Glutamate dehydrogenase B (Q9LEC8; by sequence model)
- Oryza sativa subsp. indica (Rice): GDH1, Glutamate dehydrogenase 1, mitochondrial (A2XMV1; by sequence model); GDH2, Glutamate dehydrogenase 2, mitochondrial (A2XW22; by sequence model)
- Oryza sativa subsp. japonica (Rice): GDH2, Glutamate dehydrogenase 2, mitochondrial (Q33E23; by sequence model); GDH3, Glutamate dehydrogenase 3, mitochondrial (Q6H3Y7; by sequence model); GDH1, Glutamate dehydrogenase 1, mitochondrial (Q852M0; by sequence model)
- Pan troglodytes (Chimpanzee): GLUD2, Glutamate dehydrogenase 2, mitochondrial (Q64HZ8; by similarity)
- Pongo pygmaeus (Bornean orangutan): GLUD2, Glutamate dehydrogenase 2, mitochondrial (Q64I00; by similarity)
- Porphyromonas gingivalis (strain ATCC 33277 / DSM 20709 / CIP 103683 / JCM 12257 / NCTC 11834 / 2561): gdh, NAD-specific glutamate dehydrogenase (B2RKJ1)
- Porphyromonas gingivalis (strain ATCC BAA-308 / W83): gdh, NAD-specific glutamate dehydrogenase (P0C934)
- Pyrococcus abyssi (strain GE5 / Orsay): gdhA, Glutamate dehydrogenase (Q47950; by sequence model)
- Pyrococcus endeavori: gdhA, Glutamate dehydrogenase (Q47951; by sequence model)
- Pyrococcus furiosus (strain ATCC 43587 / DSM 3638 / JCM 8422 / Vc1): gdhA, Glutamate dehydrogenase (P80319; by sequence model)
- Pyrococcus horikoshii: gdhA, Glutamate dehydrogenase (P0CL72; by sequence model)
- Pyrococcus horikoshii (strain ATCC 700860 / DSM 12428 / JCM 9974 / NBRC 100139 / OT-3): gdhA, Glutamate dehydrogenase (P0CL73; by sequence model)
- Pyrococcus woesei: gdhA, Glutamate dehydrogenase (Q09115; by sequence model)
- Rattus norvegicus (Rat): Glud1, Glutamate dehydrogenase 1, mitochondrial (P10860; by similarity)
- Saccharolobus solfataricus (strain ATCC 35092 / DSM 1617 / JCM 11322 / P2) (Sulfolobus solfataricus): gdhA-2, Glutamate dehydrogenase 2 (P80053; by sequence model)
- Saccharomyces cerevisiae (strain ATCC 204508 / S288c) (Baker's yeast): GDH2, NAD-specific glutamate dehydrogenase (P33327)
- Schizosaccharomyces pombe (strain 972 / ATCC 24843) (Fission yeast): gdh2, Probable NAD-specific glutamate dehydrogenase (Q9USN5)
- Sinorhizobium fredii (strain NBRC 101917 / NGR234): NGR_a01340, Probable glutamate dehydrogenase (Q53199)
- Solanum lycopersicum (Tomato) (Lycopersicon esculentum): GDH1, Glutamate dehydrogenase (P93541; by sequence model)
- Staphylococcus aureus (strain COL): gluD, NAD-specific glutamate dehydrogenase (Q5HHC7)
- Staphylococcus aureus (strain MRSA252): gluD, NAD-specific glutamate dehydrogenase (Q6GID0)
- Staphylococcus aureus (strain MSSA476): gluD, NAD-specific glutamate dehydrogenase (Q6GAW8)
- Staphylococcus aureus (strain MW2): gluD, NAD-specific glutamate dehydrogenase (Q7A1B9)
- Staphylococcus aureus (strain Mu50 / ATCC 700699): gluD, NAD-specific glutamate dehydrogenase (Q99VD0)
- Staphylococcus aureus (strain N315): gluD, NAD-specific glutamate dehydrogenase (Q7A6H8)
- Thermococcus kodakarensis (strain ATCC BAA-918 / JCM 12380 / KOD1) (Pyrococcus kodakaraensis (strain KOD1)): gdhA, Glutamate dehydrogenase (O59650; by sequence model)
- Thermococcus litoralis (strain ATCC 51850 / DSM 5473 / JCM 8560 / NS-C): gdhA, Glutamate dehydrogenase (Q56304; by sequence model)
- Thermococcus profundus: gdhA, Glutamate dehydrogenase (O74024; by sequence model)
- Thermotoga maritima (strain ATCC 43589 / DSM 3109 / JCM 10099 / NBRC 100826 / MSB8): gdhA, Glutamate dehydrogenase (P96110; by sequence model)
- Thunnus thynnus (Atlantic bluefin tuna) (Scomber thynnus): NAD-specific glutamate dehydrogenase (P20016)
- Vitis vinifera (Grape): GDH, Glutamate dehydrogenase (P52596; by sequence model)
- Zea mays (Maize): GDH1, Glutamate dehydrogenase (Q43260; by sequence model)

Literature: PMID:8037659, PMID:23508687, PMID:17850332, PMID:15727821, PMID:16244435, PMID:11133942, PMID:20630473, PMID:14659072
